A biochemical reaction

Equation
5-Phosphoribosylamine + Diphosphate + L-Glutamate <=> L-Glutamine + 5-Phospho-alpha-D-ribose 1-diphosphate + H2O

Compounds
* H2O (C00001, H2O)
* Diphosphate (C00013, H4P2O7)
* L-Glutamate (C00025, C5H9NO4)
* L-Glutamine (C00064, C5H10N2O3)
* 5-Phospho-alpha-D-ribose 1-diphosphate (C00119, C5H13O14P3)
* 5-Phosphoribosylamine (C03090, C5H12NO7P)

Substrate-product pairs
* L-Glutamate / L-Glutamine (RC00010)
* 5-Phospho-alpha-D-ribose 1-diphosphate / 5-Phosphoribosylamine (RC02724)
* L-Glutamine / 5-Phosphoribosylamine (RC02752)

Pathways
* Purine metabolism (map00230)
* Alanine, aspartate and glutamate metabolism (map00250)
* Metabolic pathways (map01100)
* Biosynthesis of secondary metabolites (map01110)

Modules
* De novo purine biosynthesis, PRPP + glutamine => IMP (M00048)

The reaction described above: 5-phosphoribosylamine:diphosphate phospho-alpha-D-ribosyltransferase (glutamate-amidating)
KEGG reaction R01072

Enzymes
* amidophosphoribosyltransferase (EC 2.4.2.14)

Orthologs
* amidophosphoribosyltransferase (purF, PPAT, K00764): human PPAT; budding yeast ADE4; Arabidopsis ASE1, ASE2, ASE3; E. coli purF

Cross-references
* RHEA: 14908
